ADPmannose sugarphosphohydrolase
KEGG reaction R02677

## Equation
ADP-mannose + H2O <=> AMP + D-Mannose 1-phosphate

## Compounds
* H2O (C00001, H2O)
* AMP (C00020, C10H14N5O7P)
* D-Mannose 1-phosphate (C00636, C6H13O9P)
* ADP-mannose (C06192, C16H25N5O15P2)

## Substrate-product pairs
* AMP / ADP-mannose (RC00002)
* D-Mannose 1-phosphate / ADP-mannose (RC00002)

## Pathways
* Fructose and mannose metabolism (map00051)

## Enzymes
* ADP-sugar diphosphatase (EC 3.6.1.21)

## Orthologs
* ADP-sugar diphosphatase (NUDX14, K18447): Arabidopsis NUDX14
